MNXR175006: xenobiotic-transporting ATPase

Reaction: H(+) (MNXM1) [side 1] + ADP (MNXM40333) [side 1] + Destruxin B (MNXM49208) [side 2] + phosphate (MNXM9) [side 1] = ATP (MNXM3) [side 1] + Destruxin B (MNXM49208) [side 1] + H2O (WATER) [side 1]
Mass and charge balanced. Transport between compartments.
Compounds:
- H(+) (MNXM1; mnx:PROTON), H, charge 1, SMILES [H+]
- ADP (MNXM40333; chebi:456216), C10H12N5O10P2, charge -3, SMILES NC1=NC=NC2=C1N=CN2[C@@H]1O[C@H](COP(=O)([O-])OP(=O)([O-])[O-])[C@@H](O)[C@H]1O
- Destruxin B (MNXM49208; chebi:181259), C30H51N5O7, charge 0, SMILES CCC(C)C1NC(=O)C2CCCN2C(=O)C(CC(C)C)OC(=O)CCNC(=O)C(C)N(C)C(=O)C(C(C)C)N(C)C1=O
- phosphate (MNXM9; chebi:43474), HO4P, charge -2, SMILES [H]OP(=O)([O-])[O-]
- ATP (MNXM3; chebi:30616), C10H12N5O13P3, charge -4, SMILES NC1=NC=NC2=C1N=CN2[C@@H]1O[C@H](COP(=O)([O-])OP(=O)([O-])OP(=O)([O-])[O-])[C@@H](O)[C@H]1O
- H2O (WATER; mnx:WATER), H2O, charge 0, SMILES [H]O[H]
EC numbers: 3.6.3.44 (Transferred entry: 7.6.2.2)

The same reaction in each source database:
- ModelSEED rxn18703 (xenobiotic-transporting ATPase; 3.6.3.44-RXN.ce.metaexp.CPD-10321_CPD-10321; ATP phosphohydrolase (steroid-exporting); ATP phosphohydrolase (xenobiotic-exporting); MDR protein; P-glycoprotein; PDR protein; multidrug-resistance protein; pleiotropic-drug-resistance protein; steroid-transporting ATPase): H2O [inside] + ATP [inside] + destruxin B [inside] = ADP [inside] + Phosphate [inside] + H+ [inside] + destruxin B [outside]
